Candidate Homo sapiens genes, from OCR of the figure and alias matching: CA1, ERG, AR

Caption: Biological functions affected by triptolide as determined by mRNA microarray hybridization and Ingenuity Pathway Analysis
Paper: Network pharmacology of triptolide in cancer cells: implications for transcription factor binding. Ean-Jeong Seo, et al. Invest New Drugs. 2021;39(6):1523-1537. PMC8541937, F6
Pathway figure: Network pharmacology of triptolide in cancer cells: implications for transcription factor binding
